# C4a-C5a:*-S2a:C1c+O4a-C1c+O5a
KEGG reaction class RC00846 (atom-type changes at the reaction centre, the different atoms and the matched atoms)

Substrate-product pairs
- (R)-Lactaldehyde / (R)-S-Lactoylglutathione
- (R)-Methylmalonyl-CoA / (S)-Methylmalonate semialdehyde

Reactions
- (R)-Lactaldehyde + Glutathione + NAD+ <=> (R)-S-Lactoylglutathione + NADH + H+ (R03082)
- (S)-Methylmalonate semialdehyde + CoA + NAD+ <=> (R)-Methylmalonyl-CoA + NADH + H+ (R03381)

Pathways
- Propanoate metabolism (rn00640)
- Metabolic pathways (rn01100)
